Effect of different groups of cannabinoids on intestinal permeability after apical and basolateral administration to Caco-2 cell culture
Effects of Cannabinoids on Intestinal Motility, Barrier Permeability, and Therapeutic Potential in Gastrointestinal Diseases. Kijan Crowley, et al. Int J Mol Sci. 2024 Jun;25(12). PMC11203611, F7

Effect of different groups of cannabinoids on intestinal permeability after apical and basolateral administration to Caco-2 cell culture. Apically administration of endocannabinoids and endocannabinoid-like compounds cause an increase in permeability mediated primarily by CB1, CB2, and TRPV1 receptors and through the PPARα signaling pathway, while when they are administered basolaterally, cause a decrease in permeability via CB1 and TRPV1 receptors and also the PPARα signaling pathway. Phytocannabinoids have been found to improve the integrity of intestinal barrier by influencing CB1 receptors. The figure was created with BioRender.com, accessed on 29 April 2024
